Organism: Homo sapiens
Source: Ramilowski location, location

Members (131):
- AAAS, ABL1, ADRA1A, ADRA1B, AHCTF1, AKAP6, ALOX5, ALOX5AP, ASB2, ATP1B4, ATP2A3, BCL2, BCL2L1, BCL2L10, CANX, CDC73, CEPT1, CERS2, CERS3, CERS4, CERS5, CERS6, CLIC1, CNEP1R1, COTL1, CTDNEP1, CTSB, DDX19A, DDX19B, DMPK, DNAJC1, DTL, EGFR, EI24, EMD, GCHFR, GLE1, GRM5, H2BW1, HAX1, IL15RA, INTS1, INTS2, KCNH1, LBR, LEMD1, LEMD2, LEMD3, LTC4S, MACO1
- MARCKS, MGST1, MTDH, MYOF, NDC1, NOC4L, NPIPA1, NRM, NUP107, NUP153, NUP155, NUP160, NUP205, NUP210, NUP35, NUP37, NUP42, NUP43, NUP50, NUP54, NUP58, NUP62, NUP85, NUP88, NUP93, NUP98, NXF2B, OBSL1, PAFAH1B1, PARP16, PDCD6, PNPLA7, POM121, POM121C, PRICKLE1, PRICKLE2, PSEN2, PSMF1, PTGDS, PTGER3, QSOX2, RANBP2, RANGAP1, RRP12, SCARA3, SEC13, SEH1L, SENP2, SEPHS1, SHISA5
- SIGMAR1, SLC29A2, SORT1, SPAG4, SREBF1, SUMO1, SUMO2, SUN1, SUN2, SUN3, SUN5, SYNE3, SYNE4, TEX10, TM7SF2, TMEM176A, TMEM176B, TMEM18, TMEM201, TMEM43, TMEM97, TMPO, TNPO1, TOR1A, TOR1AIP1, TOR1AIP2, TPO, TPR, TRAF3, TXLNG, ZMPSTE24

Category: nucleus membrane